SSD1 (SGD:S000002701)
GO-CAM causal activity model. Organism: Saccharomyces cerevisiae S288C.

Annotated activities:
- SSD1 has mRNA 3'-UTR binding [PMID 24465507]
- SSD1 has mRNA 5'-UTR binding [PMID 20977549]
- SSD1 has mRNA binding [PMID 31909711]
- SSD1 has mRNA regulatory element binding translation repressor activity [PMID 19962308]
- SSD1 acts in regulation of fungal-type cell wall organization [PMID 19962308]
- SSD1 acts in negative regulation of translation [PMID 19962308]
- SSD1 acts in regulation of G1 to G0 transition [PMID 31141453]
- SSD1 acts in intracellular mRNA localization [PMID 31909711]
Other statements:
- SSD1 (located in P-body) [PMID 19962308]
- SSD1 (located in cellular bud neck) [PMID 21339329]
- SSD1 (located in cellular bud) [PMID 21339329]
- SSD1 (located in cytoplasm) [PMID 9195905]
- SSD1 (located in cytoplasmic stress granule) [PMID 21339329]
- SSD1 (located in nucleus) [PMID 21762218]